Pathway: D-alanine biosynthesis
Organism: Corynebacterium efficiens (strain DSM 44549 / YS-314 / AJ 12310 / JCM 11189 / NBRC 100395)

Class: Amino-acid biosynthesis

Sub-pathway: D-alanine from L-alanine
Step 1 of 1: Alanine racemase, gene alr (CE0593), UniProt Q8FS13, EC 5.1.1.1
  L-alanine = D-alanine [RHEA:20249]
  Cofactors: pyridoxal 5'-phosphate
  Function: Catalyzes the interconversion of L-alanine and D-alanine. May also act on other amino acids.
  Evidence for the pathway: by sequence model
